# (Gal)3 (GalNAc)1 (Glc)1 (Neu5Ac)2 (Cer)1
KEGG glycan G04324

Properties
* Mass: 1434.3 (Cer)
* Composition: (Gal)3 (GalNAc)1 (Glc)1 (Neu5Ac)2 (Cer)1

Cross-references
* CCSD
* GlyTouCan: G71025DD
* JCGGDB: JCGG-STR013718
